Participants:
- propanoyl-CoA [propionyl-CoA(4−)]: CHEBI:57392; formula C24H36N7O17P3S, charge -4; SMILES CCC(=O)SCCNC(=O)CCNC(=O)[C@H](O)C(C)(C)COP(=O)([O-])OP(=O)([O-])OC[C@H]1O[C@@H](n2cnc3c(N)ncnc32)[C@H](O)[C@@H]1OP(=O)([O-])[O-]
- (R)-carnitine: CHEBI:16347; formula C7H15NO3, charge 0; SMILES C[N+](C)(C)C[C@H](O)CC(=O)[O-]
- O-propanoyl-(R)-carnitine [O-propanoyl-L-carnitine]: CHEBI:53210; formula C10H19NO4, charge 0; SMILES CCC(=O)O[C@H](CC(=O)[O-])C[N+](C)(C)C
- CoA [coenzyme A(4−)]: CHEBI:57287; formula C21H32N7O16P3S, charge -4; SMILES CC(C)(COP(=O)([O-])OP(=O)([O-])OC[C@H]1O[C@@H](n2cnc3c(N)ncnc32)[C@H](O)[C@@H]1OP(=O)([O-])[O-])[C@@H](O)C(=O)NCCC(=O)NCCS
Reaction SMILES (left to right): CCC(=O)SCCNC(=O)CCNC(=O)[C@H](O)C(C)(C)COP(=O)([O-])OP(=O)([O-])OC[C@H]1O[C@@H](N2C=NC3=C2N=CN=C3N)[C@H](O)[C@@H]1OP(=O)([O-])[O-].C[N+](C)(C)C[C@H](O)CC(=O)[O-]>>CCC(=O)O[C@H](CC(=O)[O-])C[N+](C)(C)C.CC(C)(COP(=O)([O-])OP(=O)([O-])OC[C@H]1O[C@@H](N2C=NC3=C2N=CN=C3N)[C@H](O)[C@@H]1OP(=O)([O-])[O-])[C@@H](O)C(=O)NCCC(=O)NCCS
Status: approved, chemically balanced.

Enzymes curated in Swiss-Prot (4 proteins, 4 organisms):
- Homo sapiens (Human): CRAT, Carnitine O-acetyltransferase (P43155; physiological direction left-to-right; experimental; PMID:23485643)
- Columba livia (Rock dove): CRAT, Carnitine O-acetyltransferase (P52826; physiological direction left-to-right; by similarity)
- Mus musculus (Mouse): Crat, Carnitine O-acetyltransferase (P47934; physiological direction left-to-right; by similarity)
- Rattus norvegicus (Rat): Crat, Carnitine O-acetyltransferase (Q704S8; physiological direction left-to-right; by similarity)

Literature: PMID:23485643

These participants make up RHEA:44976: propanoyl-CoA + (R)-carnitine = O-propanoyl-(R)-carnitine + CoA
Cross-references: Reactome R-HSA-390284.3
Specific form of: (R)-carnitine + an acyl-CoA = an O-acyl-(R)-carnitine + CoA (RHEA:45068); a fatty acyl-CoA + (R)-carnitine = a fatty acyl-L-carnitine + CoA (RHEA:78751)
